Glycine biosynthesis in Acidiphilium cryptum (strain JF-5)

Class: Amino-acid biosynthesis

Sub-pathway: glycine from L-serine
Step 1 of 1: Serine hydroxymethyltransferase, gene glyA (Acry_2123), UniProt A5G0E0, EC 2.1.2.1
  (6R)-5,10-methylene-5,6,7,8-tetrahydrofolate + glycine + H2O = (6S)-5,6,7,8-tetrahydrofolate + L-serine [RHEA:15481]
  Cofactors: pyridoxal 5'-phosphate
  Location: Cytoplasm
  Evidence for the pathway: by sequence model
